L-erythro-3,5-diaminohexanoate:NAD+ oxidoreductase (deaminating)
KEGG reaction R03349

## Equation
(3S,5S)-3,5-Diaminohexanoate + H2O + NAD+ <=> (S)-5-Amino-3-oxohexanoic acid + Ammonia + NADH + H+

## Compounds
- H2O (C00001, H2O)
- NAD+ (C00003, C21H28N7O14P2)
- NADH (C00004, C21H29N7O14P2)
- Ammonia (C00014, NH3)
- H+ (C00080, H)
- (3S,5S)-3,5-Diaminohexanoate (C01186, C6H14N2O2)
- (S)-5-Amino-3-oxohexanoic acid (C03656, C6H11NO3)

## Substrate-product pairs
- NAD+ / NADH (RC00001)
- (3S,5S)-3,5-Diaminohexanoate / (S)-5-Amino-3-oxohexanoic acid (RC00888)

## Pathways
- Lysine degradation (map00310)
- Metabolic pathways (map01100)

## Enzymes
- L-erythro-3,5-diaminohexanoate dehydrogenase (EC 1.4.1.11)

## Orthologs
- L-erythro-3,5-diaminohexanoate dehydrogenase (kdd, K18012)

## Cross-references
- RHEA: 19636
